Curated chemical-gene interactions, Comparative Toxicogenomics Database
Organism: Squalius cephalus

The compound results in increased expression of:
- VTG2 (PMID 18691772)

Compound: Water Pollutants, Chemical (MeSH D014874)
